tRNA(Leu)
Type: small molecule
Organism: Homo sapiens
Identifier: CHEBI:29169

Curated causal relations that act on it:
Nucleolar ribonuclease P complex (complex: RPP25, RPP40, POP7, RPP14, POP4, RPP38, RPP30, RPP21, POP1, POP5) up-regulates the quantity of tRNA(Leu) (small molecule) by chemical modification.
  Evidence (PMID 30454648; Homo sapiens): Ribonuclease (RNase) P is a ubiquitous ribozyme that cleaves the 5' leader from precursor tRNAs. Here, we report cryo-electron microscopy structures of the human nuclear RNase P alone and in complex with tRNAVal. Human RNase P is a large ribonucleoprotein complex that contains 10 protein components and one catalytic RNA.

RNA Polymerase III (complex: POLR3A, POLR1C, POLR3G, CRCP, POLR3D, POLR1D, POLR2E, POLR2H, POLR2K, POLR2F, POLR2L, POLR3C, POLR3F, POLR3E, POLR3B, POLR3K, POLR3H) up-regulates the quantity of tRNA(Leu) (small molecule) by chemical modification.
  Evidence (PMID 27911719; Homo sapiens): RNAPIII is specialized for transcription of short, abundant nonprotein-coding RNA transcripts. In addition to all tRNAs, RNAPIII transcribes the 5S rRNA and other essential RNAs, including the U6 small nuclear RNA (snRNA), the snR52 small nucleolar RNA and the RNA components of the signal recognition particle (SRP1) and RNase P (RPR1)

Multiaminoacyl-tRNA synthetase (complex: EEF1E1, EPRS1, DARS1, IARS1, QARS1, RARS1, MARS1, AIMP1, AIMP2, KARS1, LARS1) down-regulates the quantity of tRNA(Leu) (small molecule) by chemical modification.
  Evidence (PMID 28271488; Homo sapiens): Aminoacyl-tRNA synthetases (AARSs) are essential enzymes that specifically aminoacylate one tRNA molecule by the cognate amino acid. In mammals, nine synthetases, those specific for amino acids Arg, Asp, Gln, Glu, Ile, Leu, Lys, Met and Pro, associate into a multi-aminoacyl-tRNA synthetase complex, an association which is believed to play a key role in the cellular organization of translation, but also in the regulation of the translational and nontranslational functions of these enzymes.